Choline
Oncomelania hupensis, Comparative Toxicogenomics Database, MeSH D002794

Effects on cell and tissue processes:
- [Niclosamide analog results in increased metabolic process] which results in increased abundance of Choline, in Tissues (PMID 32533936)
